L-proline biosynthesis in Parafrankia sp. (strain EAN1pec)

Class: Amino-acid biosynthesis

Sub-pathway: L-glutamate 5-semialdehyde from L-glutamate
Step 2 of 2: Gamma-glutamyl phosphate reductase, gene proA (Franean1_5256), UniProt A8L1V4, EC 1.2.1.41
  L-glutamate 5-semialdehyde + phosphate + NADP(+) = L-glutamyl 5-phosphate + NADPH + H(+) [RHEA:19541]
  Location: Cytoplasm
  Evidence for the pathway: by sequence model
